Caption: Schematic showing that isobutyric acid regulates gelatinase activity in hPDLSCs via NF-κB signalling. Isobutyric acid (IBA) induces canonical NF-κB activation in human periodontal ligament stem cells (hPDLSCs), resulting in the nuclear translocation of the p65 subunit. NF-κB (p-p65) signalling subsequently upregulates matrix metalloproteinase-2 (MMP-2) and MMP-9 expression, thereby promoting periodontal tissue degradation and alveolar bone resorption. In the present study, the investigated pathway is highlighted by red arrows; black arrows denote pathways implicated but not explicitly examined
Paper: Isobutyric Acid Regulates Gelatinase Secretion by Human Periodontal Ligament Stem Cells Via NF-κB Signalling. Ying Tu, et al. Int Dent J. 2025 Dec;75(6). PMC12589984, F6
Pathway figure: Schematic showing that isobutyric acid regulates gelatinase activity in hPDLSCs via NFKB signalling
